Network: Mutation-inactivated PRKN to Parkin-mediated ubiquitination
KEGG network element N01022, Homo sapiens
Type: Variant

Definition
UBCH7/8 // PRKN* // PAELR

Steps
(1) UBCH7/8 (UBE2L3, UBE2L6) has lost its interaction with PRKN*.
(2) PRKN* has lost its interaction with PAELR (GPR37).

Variants
- 5071v1 (PRKN*)  PRKN mutation

Genes
- UBE2L3; ubiquitin conjugating enzyme E2 L3 (GeneID 7332)
- UBE2L6; ubiquitin conjugating enzyme E2 L6 (GeneID 9246)
- PRKN; parkin RBR E3 ubiquitin protein ligase (GeneID 5071)
- GPR37; G protein-coupled receptor 37 (GeneID 2861)

Network maps
- Parkinson disease (nt06463)
- Pathways of neurodegeneration (nt06466)

Pathways
- Parkinson disease (hsa05012)

Diseases
- Parkinson disease (H00057)

References
- Imai Y et al. Parkin suppresses unfolded protein stress-induced cell death through its E3 ubiquitin-protein ligase activity. J Biol Chem 275:35661-4 (2000) doi:10.1074/jbc.C000447200
- Dev KK et al. Part I: parkin-associated proteins and Parkinson's disease. Neuropharmacology 45:1-13 (2003) doi:10.1016/s0028-3908(02)00337-4
- Omura T et al. Endoplasmic reticulum stress and Parkinson's disease: the role of HRD1 in averting apoptosis in neurodegenerative disease. Oxid Med Cell Longev 2013:239854 (2013) doi:10.1155/2013/239854
